# type IV secretion system protein VirB2
KEGG ortholog K03197
Symbol: virB2, lvhB2

[Pathways]
- Bacterial secretion system (map03070)
- Legionellosis (map05134)

[Functional classification]
- KEGG Orthology (KO) > Brite Hierarchies > Protein families: signaling and cellular processes > Secretion system
- Secretion system > Type IV secretion system > Conjugal DNA-protein transfer (VirB/D) protein

[Cross-references]
- COG: COG3838
- TC: 3.A.7

[References]
- Shirasu K et al. Characterization of the virB operon of an Agrobacterium tumefaciens Ti plasmid: nucleotide sequence and protein analysis. Mol Microbiol 4:1153-63 (1990) PMID:2233252
